MNXR132287: non-specific serine/threonine protein kinase

Reaction: Arg-Pro-Arg-Thr-Ser-Ser-Leu + ATP = Arg-Pro-Arg-Thr-Ser-Ser-phosphate-Leu + ADP
Not balanced or not checked.
Compounds:
- Arg-Pro-Arg-Thr-Ser-Ser-Leu (MNXM167108; sabiorkM:29286)
- ATP (MNXM3; chebi:30616), C10H12N5O13P3, charge -4, SMILES NC1=NC=NC2=C1N=CN2[C@@H]1O[C@H](COP(=O)([O-])OP(=O)([O-])OP(=O)([O-])[O-])[C@@H](O)[C@H]1O
- Arg-Pro-Arg-Thr-Ser-Ser-phosphate-Leu (MNXM167113; sabiorkM:29285)
- ADP (MNXM40333; chebi:456216), C10H12N5O10P2, charge -3, SMILES NC1=NC=NC2=C1N=CN2[C@@H]1O[C@H](COP(=O)([O-])OP(=O)([O-])[O-])[C@@H](O)[C@H]1O
EC numbers: 2.7.11.1 (non-specific serine/threonine protein kinase)

The same reaction in each source database:
- SABIO-RK 13736: ATP + Arg-Pro-Arg-Thr-Ser-Ser-Leu = ADP + Arg-Pro-Arg-Thr-Ser-Ser-phosphate-Leu
